Oxotremorine
Rattus norvegicus, Comparative Toxicogenomics Database, MeSH D010095

Oxotremorine results in increased expression of mRNA:
- Chga, Chgb, Scg2 (PMID 1907749)

Oxotremorine results in increased expression of protein:
- Chgb, Npy (PMID 1907749)
- Fos (PMID 8281324)

Effects on cell and tissue processes:
- Acetylcysteine inhibits the reaction [Glucose inhibits the reaction [Oxotremorine results in increased adenylate cyclase-inhibiting G protein-coupled receptor signaling pathway]], in Embryo, Mammalian, Aorta, Thoracic, Muscle, Smooth, Vascular, Cell Line (PMID 18441196)
- alpha-Tocopherol inhibits the reaction [Glucose inhibits the reaction [Oxotremorine results in increased adenylate cyclase-inhibiting G protein-coupled receptor signaling pathway]], in Embryo, Mammalian, Aorta, Thoracic, Muscle, Smooth, Vascular, Cell Line (PMID 18441196)
- diphenyleneiodonium inhibits the reaction [Glucose inhibits the reaction [Oxotremorine results in increased adenylate cyclase-inhibiting G protein-coupled receptor signaling pathway]], in Embryo, Mammalian, Aorta, Thoracic, Muscle, Smooth, Vascular, Cell Line (PMID 18441196)
- Glucose inhibits the reaction [Oxotremorine results in increased adenylate cyclase-inhibiting G protein-coupled receptor signaling pathway], in Embryo, Mammalian, Aorta, Thoracic, Muscle, Smooth, Vascular, Cell Line (PMID 18441196)
- Oxotremorine results in increased adenylate cyclase-inhibiting G protein-coupled receptor signaling pathway, in Embryo, Mammalian, Aorta, Thoracic, Muscle, Smooth, Vascular, Cell Line (PMID 18441196)
- Atropine inhibits the reaction [Oxotremorine inhibits the reaction [Colforsin results in increased cAMP biosynthetic process]], in Cerebral Cortex (PMID 11835623)
- Oxotremorine inhibits the reaction [Colforsin results in increased cAMP biosynthetic process], in Cerebral Cortex (PMID 11835623)
- [Oxotremorine co-treated with N-Methylscopolamine] results in increased cardiac muscle contraction, in Heart (PMID 11484908)
- Carbachol inhibits the reaction [Oxotremorine results in increased G protein-coupled acetylcholine receptor signaling pathway], in Heart, Cell-Free System (PMID 11750078)
- methylparaoxon inhibits the reaction [Oxotremorine results in increased G protein-coupled acetylcholine receptor signaling pathway], in Heart, Cell-Free System (PMID 11750078)
- Methyl Parathion inhibits the reaction [Oxotremorine results in increased G protein-coupled acetylcholine receptor signaling pathway], in Heart, Cell-Free System (PMID 11750078)
- O,O-diethyl O-3,5,6-trichloro-2-pyridyl phosphate inhibits the reaction [Oxotremorine results in increased G protein-coupled acetylcholine receptor signaling pathway], in Heart, Cell-Free System (PMID 11750078)
- Oxotremorine results in increased G protein-coupled acetylcholine receptor signaling pathway, in Heart, Cell-Free System (PMID 11750078)
- Paraoxon inhibits the reaction [Oxotremorine results in increased G protein-coupled acetylcholine receptor signaling pathway], in Heart, Cell-Free System (PMID 11750078)
- [Oxotremorine co-treated with N-Methylscopolamine] results in increased regulation of blood pressure, in Cardiovascular System (PMID 11484908)
- Oxotremorine results in increased regulation of blood pressure, in Hippocampus (PMID 1874274)
- Oxotremorine results in increased regulation of heart rate, in Heart (PMID 11484908)
